Left side:
- L-seryl-tRNA(Ala): GENERIC:18347; reactive part 3'-(L-seryl)adenylyl group (CHEBI:78533)
- H2O [water]: CHEBI:15377; formula H2O, charge 0; SMILES O
Right side:
- tRNA(Ala): GENERIC:9657; reactive part AMP 3'-end residue (CHEBI:78442)
- L-serine [L-serine zwitterion]: CHEBI:33384; formula C3H7NO3, charge 0; SMILES [NH3+][C@@H](CO)C(=O)[O-]
Reaction SMILES (left to right): *P(=O)([O-])OC[C@H]1O[C@@H](N2C=NC3=C2N=CN=C3N)[C@H](O)[C@@H]1OC(=O)[C@@H](N)CO.[H]O[H]>>*P(=O)([O-])OC[C@H]1O[C@@H](N2C=NC3=C(N)N=CN=C32)[C@H](O)[C@@H]1O.[NH3+][C@@H](CO)C(=O)[O-]
Status: approved, chemically balanced.

Enzymes curated in Swiss-Prot (2 proteins, 2 organisms):
- Escherichia coli (strain K12): proXp-y, Multifunctional Ser/Thr-tRNA deacylase ProXp-y (P64483; physiological direction left-to-right; experimental; PMID:25918376)
- Escherichia coli O157:H7: proXp-y, Multifunctional Ser/Thr-tRNA deacylase ProXp-y (P64484; physiological direction left-to-right; by similarity)

Literature: PMID:25918376, PMID:40274265

These participants make up RHEA:74223: L-seryl-tRNA(Ala) + H2O = tRNA(Ala) + L-serine
